MNXR158890: HMR 9614

Reaction: dopamine (MNXM205) [side 1] + Na(+) (MNXM27) [side 1] = dopamine (MNXM205) [side 2] + Na(+) (MNXM27) [side 2]
Mass and charge balanced. Transport between compartments.
Compounds:
- dopamine (MNXM205; chebi:59905), C8H12NO2, charge 1, SMILES [NH3+]CCC1=CC=C(O)C(O)=C1
- Na(+) (MNXM27; chebi:29101), Na, charge 1, SMILES [Na+]

The same reaction in each source database:
- BiGG HMR_9614 (HMR 9614): Sodium [cytosol] + Dopamine [cytosol] = Dopamine [extracellular] + Sodium [extracellular]
- VMH HMR_9614: Sodium [extracellular] + Dopamine [extracellular] => Sodium [cytosol] + Dopamine [cytosol]
